Causal activity model. Organism: Mus musculus.

1. activity of Scn11a [PMID 17363266]
   occurs in: trigeminal ganglion [PMID 17363266]
2. activity of Scn11a [PMID 17363266]
   occurs in: neuronal cell body [PMID 17363266]
3. activity of Scn11a [PMID 17363266]
   occurs in: enteric nervous system [PMID 17363266]
4. activity of Scn11a [PMID 17363266]
   part of: response to pain [PMID 17363266]
5. activity of Scn11a [PMID 17363266]
   part of: reflex [PMID 17363266]

Gene products: Scn11a

Model: Scn11a mouse PMID:17363266